# fadD, acyl-CoA synthetase (long-chain-fatty-acid--CoA ligase) (Escherichia coli K-12)

Lipid-related gene in the LIPID MAPS Proteome Database (LMP007589). Gene ID 946327. UniProt P69451.

Synonyms: ECK1803; JW1794; oldD
Summary: The FadD protein, encoding fatty acyl-CoA synthetase, can transport long chain fatty acids across the inner membrane in an in vitro system . [More information is available at EcoCyc: EG11530].
Catalytic Activity: ATP + a long-chain fatty acid + CoA = AMP + diphosphate + an acyl-CoA.
Function: Catalyzes the esterification, concomitant with transport, of exogenous long-chain fatty acids into metabolically active CoA thioesters for subsequent degradation or incorporation into phospholipids.
Similarity: Belongs to the ATP-dependent AMP-binding enzyme family. {ECO:0000305}.
Subcellular Location: Membrane {ECO:0000250}; Peripheral membrane protein {ECO:0000250}. Note=Partially membrane-associated. {ECO:0000250}.
Subunit: Homodimer. {ECO:0000305}.
KEGG pathways: beta-Oxidation, acyl-CoA synthesis; Fatty acid biosynthesis; Fatty acid degradation; Fatty acid metabolism; Metabolic pathways
BioCyc pathways: fatty acid beta-oxidation I; fatty acid beta-oxidation II (core pathway); superpathway of glyoxylate cycle
GO function: ATP binding (IEA); fatty acid binding (IMP); long-chain fatty acid-CoA ligase activity (IDA); oleic acid binding (IMP)
GO process: acyl-CoA metabolic process (IDA); fatty acid beta-oxidation (IDA); fatty acid metabolic process (IMP); lipid metabolic process (IMP); long-chain fatty acid metabolic process (IDA); phospholipid biosynthetic process (IMP)
GO component: cytoplasm (IDA); cytoplasmic side of plasma membrane (TAS); cytosol (TAS)
Domains: AMP-binding enzyme C-terminal domain; AMP-binding, conserved site; AMP-dependent synthetase/ligase